4-vinylcyclohexene
Drosophila melanogaster, Comparative Toxicogenomics Database, MeSH C013733

4-vinylcyclohexene results in decreased activity of protein:
- Ace, ALAD, GST, Pbgs (PMID 24681254)

4-vinylcyclohexene results in increased expression of mRNA:
- Keap1, p38a, Sod1 (PMID 24681254)

4-vinylcyclohexene results in increased activity of protein:
- Cat (PMID 24681254)

Effects on cell and tissue processes:
- 4-vinylcyclohexene results in decreased cellular response to oxidative stress (PMID 24681254)
- 4-vinylcyclohexene results in decreased negative gravitaxis (PMID 24681254)
